# host glycan degradation locus of Bacteroides thetaiotaomicron (PUL0251)

Experimentally studied polysaccharide utilization locus (dbCAN-PUL).
Substrate: host glycan
Direction: degradation
Organism: Bacteroides thetaiotaomicron
Genome: AE015928.1, 5656890-5668765
Loci: BT_4294-BT_4300
Evidence: gene chips
PMID: 23996813
CAZyme families: CBM32
Paper: Regulated expression of polysaccharide utilization and capsular biosynthesis loci in biofilm and planktonic Bacteroides thetaiotaomicron during growth in chemostats. 23996813, Biotechnol Bioeng. 2014 Jan;111(1):165-73. doi: 10.1002/bit.24994. Epub 2013 Jul 30.

Bacteroides thetaiotaomicron is a prominent member of the human distal gut microbiota that specializes in breaking down diet and host-derived polysaccharides. While polysaccharide utilization has been well studied in B. thetaiotaomicron, other aspects of its behavior are less well characterized, including the factors that allow it to maintain itself in the gut. Biofilm formation may be a mechanism for bacterial retention in the gut. Therefore, we used custom GeneChips to compare the transcriptomes of biofilm and planktonic B. thetaiotaomicron during growth in mono-colonized chemostats. We identified 1,154 genes with a fold-change greater than 2, with confidence greater than or equal to 95%. Among the prominent changes observed in biofilm populations were: (i) greater expression of genes in polysaccharide utilization loci that are involved in foraging of O-glycans normally found in the gut mucosa; and (ii) regulated expression of capsular polysaccharide biosynthesis loci. Hierarchical clustering of the data with different datasets, which were obtained during growth under a range of conditions in minimal media and in intestinal tracts of gnotobiotic mice, revealed that within this group of differentially expressed genes, biofilm communities were more similar to the in vivo samples than to planktonic cells and exhibited features of substrate limitation. The current study also validates the use of chemostats as an in vitro "gnotobiotic" model to study gene expression of attached populations of this bacterium. This is important to gut microbiota research, because bacterial attachment and the consequences of disruptions in attachment are difficult to study in vivo.

Genes in order:

BT_4294, 1-702 (-): hypothetical protein
BT_4295, 818-2662 (-): CAZyme, CBM32
BT_4296, 2672-3709 (-): MscS mechanosensitive ion channel
BT_4297, 3719-5770 (-): SusD homolog
BT_4298, 5789-8878 (-): transporter, TC 1.B.14.6.1
BT_4299, 8897-10384 (-): putative cell surface protein
BT_4300, 11214-11876 (-): transcription factor, DBD-SUPERFAMILY + 0038753,DBD-SUPERFAMILY + 0037767